Kinetic measurements of one enzymatic reaction
Homo sapiens: long-chain-aldehyde dehydrogenase (EC 1.2.1.48). Source: Human liver fatty aldehyde dehydrogenase: microsomal localization, purification, and biochemical characterization (PMID 9133646).
  forward direction; tissue liver; pH 9.8, 37 °C; Vmax/Km(Octadecanal) 36.67 l g^-1 s^-1, concentration(NAD+) 0.0015 M, concentration(unknown compound) 0.005 mg/ml, Vmax 0.0007667 mol s^-1 g^-1, Km(Octadecanal) 2.1e-05 M

Reaction: NAD+ + H2O + Octadecanal <-> NADH + H+ + Stearate (SABIO-RK)